# C7-C12 aromatase (ARO/CYC)
KEGG ortholog K15885
Symbol: mtmQ
EC: 4.2.1.-

[Reactions catalysed]
3,5,7,9,11,13,15,17,19-Nonaoxo-eicosanoyl-[acp] <=> 7,12-Decaketide intermediate 1 + H2O (R09268)

[Pathways]
Biosynthesis of type II polyketide backbone (map01056)
Metabolic pathways (map01100)
Biosynthesis of secondary metabolites (map01110)

[Modules]
Type II polyketide backbone biosynthesis, acyl-CoA + malonyl-CoA => polyketide (M00778)

[References]
Lombo F et al. Characterization of Streptomyces argillaceus genes encoding a polyketide synthase involved in the biosynthesis of the antitumor mithramycin. Gene 172:87-91 (1996) PMID:8654997
